Model for regulation of AMP biosynthesis genes (see Discussion for details)
Yeast AMP Pathway Genes Respond to Adenine through Regulated Synthesis of a Metabolic Intermediate. Karine Rébora, et al. Mol Cell Biol. 2001 Dec;21(23):7901-7912. PMC99957, F11

Model for regulation of AMP biosynthesis genes (see Discussion for details). The presence or absence of extracellular adenine is indicated by + Adenine (A) and − Adenine, respectively (B).
